RHEA:24060: N-hydroxy-L-tyrosine + reduced [NADPH--hemoprotein reductase] + O2 = N,N-dihydroxy-L-tyrosine + oxidized [NADPH--hemoprotein reductase] + H2O + H(+)

Left side:
- N-hydroxy-L-tyrosine [N-hydroxy-L-tyrosinate]: CHEBI:58547; formula C9H10NO4, charge -1; SMILES O=C([O-])[C@H](Cc1ccc(O)cc1)NO
- reduced [NADPH--hemoprotein reductase]: GENERIC:11964; reactive part FMNH2 (CHEBI:57618)
- O2 [dioxygen]: CHEBI:15379; formula O2, charge 0; SMILES O=O
Right side:
- N,N-dihydroxy-L-tyrosine [N,N-dihydroxy-L-tyrosinate]: CHEBI:57270; formula C9H10NO5, charge -1; SMILES O=C([O-])[C@H](Cc1ccc(O)cc1)N(O)O
- oxidized [NADPH--hemoprotein reductase]: GENERIC:11965; reactive part FMN (CHEBI:58210)
- H2O [water]: CHEBI:15377; formula H2O, charge 0; SMILES O
- H(+) [hydron]: CHEBI:15378; formula H, charge 1; SMILES [H+]
Reaction SMILES (left to right): O=C([O-])[C@H](CC1=CC=C(O)C=C1)NO.CC1=C(C)C=C2C(=C1)NC1=C(NC(=O)NC1=O)N2C[C@H](O)[C@H](O)[C@H](O)COP(=O)([O-])[O-].O=O>>O=C([O-])[C@H](CC1=CC=C(O)C=C1)N(O)O.CC1=C(C)C=C2C(=C1)/N=C1/C(=O)[N-]C(=O)N=C1N2C[C@H](O)[C@H](O)[C@H](O)COP(=O)([O-])[O-].[H]O[H].[H+]
Status: approved, chemically balanced.
Cross-references: MetaCyc RXN-7748; KEGG R04460
Comment: RHEA:24060 part of RHEA:32311

Enzymes curated in Swiss-Prot (1 proteins, 1 organisms):
- Sorghum bicolor (Sorghum) (Sorghum vulgare): CYP79A1, Tyrosine N-monooxygenase (Q43135; physiological direction left-to-right; experimental; PMID:7876084)

Literature: PMID:2250015
